Curated chemical-gene interactions, Comparative Toxicogenomics Database
Organism: Homo sapiens

The compound results in decreased activity of protein:
- MGMT (PMID 15486188)

Interactions in context:
- MGMT protein mutant form results in decreased susceptibility to [the compound co-treated with Temozolomide] (PMID 16075413)
- the compound inhibits the reaction [MGMT protein results in decreased susceptibility to Temozolomide] (PMID 15486188)

Compound: O(6)-(4-bromothenyl)guanine (MeSH C403290)
